MorphogenesisCheckPoint (GINsim logical model, repository sybila/biodivine-boolean-models)

Publication: PMID 14691135, PMID 11283616

Leaning on the differential model published by Ciliberto et al (2003), we have delineated a logical model for the regulatory network monitoring the formation of the bud (BUD), called the morphogenetic check-point (MCP). 
This model accounts for the fact that the cell cycle is temporary blocked in G2 phase in case of budding defect. This G2 blocking can be bypassed in the presence of high Clb2 activity level, which correlates with the growth of the cell. Consequently, nuclear division occurs without cell division, thereby giving rise to dinucleate cells. To properly model this phenomenon, we have considered a second threshold for the MASS component, which denotes a mass large enough to bypass G2 arrest.
This logical model recapitulates the wild-type and knockout phenotypes considered by Ciliberto et al (2003), as well as three additional knockout mutants described in Harrison et al (2001). As this model focuses on Clb2 activation depending on the mass of the cell, its dynamics is analysed in terms of stable states for each possible value of MASS.


Species
- MASS: levels 0-2. Represents the mass of the cell. Considered an input in this model.  We assume that mass increase inpacts the cell cycle by increasing Cyclins concentration in the nucleus.  In the wild-type, MASS has to cross the first threshold to initiate the cycle.   MASS has to cross the second threshold to overcome the morphogenesis checkpoint inhibition of Clb2.
- BUD: levels 0-1. Mass acts indirectly on BUD, through Cln2, Cln3 and Clb5 which are not represented here for the sake of simplicity. In this model mass is thus required to activate BUD.  Hsl1 and Hsl7 are recruited and activated at the bud neck, where they can inactivate Swe1.  When BUD formation fails, a MAPK pathway is thought to inhibit Mih1.
- Hsl1: levels 0-1. Activation depends on bud presence.  Inhibits Swe1 (mecanism is unclear.)
- SBF: levels 0-1. Transcription factor, activated by the G1 cyclins, and thus indirectly by mass (cf yeast cell cycle core model)  Activates the transcription of SBF activates the transcription of Swe1
- Clb2: levels 0-2. B-type cyclin essential for mitosis, present in S/G2/M phase (represents both Clb1 and Clb2 in the model).
- Mih1: levels 0-2. Phosphatase.Budding yeast homologue of Cdc25.  Activates Clb2 by removing an inhibitory phosphate from Cdc28 on tyrosine-19.
- Mpk1: levels 0-1. Kinase. Budding yeast homologue of Wee1.  Activated by the MBF and inhibited by Hsl1 and Hsl7.  Inhibits Clb2 activity by phosphorylating its Cdk partner Cdc28 on tyrosine-19.
- Swe1: levels 0-2. Kinase. Budding yeast homologue of Wee1.  Activated by the MBF and inhibited by Hsl1 and Hsl7.  Inhibits Clb2 activity by phosphorylating its Cdk partner Cdc28 on tyrosine-19.

Logical rules
- MASS: level 2 if MASS:2; level 1 if MASS:1; otherwise 0
   inputs: MASS (activates), MASS (activates)
- BUD: level 1 if MASS; otherwise 0
   inputs: MASS (activates)
- Hsl1: level 1 if BUD; otherwise 0
   inputs: BUD (activates)
- SBF: level 1 if MASS and not Clb2; otherwise 0
   inputs: MASS (activates), Clb2 (inhibits)
- Clb2: level 2 if (MASS:1 and (not Swe1 or Mih1:2)) or (MASS:2 and (not Swe1:2 or Mih1)); level 1 if (MASS:1 and Swe1 and not Mih1:2) or (MASS and Swe1:2 and not Mih1); otherwise 0
   inputs: MASS (activates), MASS (activates), Mih1 (activates), Mih1 (activates), Swe1 (inhibits), Swe1 (inhibits)
- Mih1: level 2 if not Mpk1 and Clb2; level 1 if (Mpk1 and Clb2) or (not Mpk1 and not Clb2); otherwise 0
   inputs: Clb2 (activates), Mpk1 (inhibits)
- Mpk1: level 1 if not BUD; otherwise 0
   inputs: BUD (inhibits)
- Swe1: level 2 if SBF and not (Hsl1 or Clb2); level 1 if SBF and ((Clb2 and not Hsl1) or (Hsl1 and not Clb2)); otherwise 0
   inputs: Hsl1 (inhibits), SBF (activates), Clb2 (inhibits)